NAD(+) biosynthesis in Nocardia farcinica (strain IFM 10152)

Class: Cofactor biosynthesis

Sub-pathway: NAD(+) from deamido-NAD(+) (ammonia route)
Step 1 of 1: NH(3)-dependent NAD(+) synthetase, gene nadE (NFA_43120), UniProt Q5YRN0, EC 6.3.1.5
  deamido-NAD(+) + NH4(+) + ATP = AMP + diphosphate + NAD(+) + H(+) [RHEA:21188]
  Function: Catalyzes the ATP-dependent amidation of deamido-NAD to form NAD. Uses ammonia as a nitrogen source.
  Evidence for the pathway: by sequence model
